OR1Q1 (Homo sapiens): relations recorded in Comparative Toxicogenomics Database
Pathway Commons computed the links between genes from records about chemicals. Many just mean that two genes share a chemical or a treatment in the cited papers.

OR1Q1 is affected by CGP 52608 [PMID 28238834]; aflatoxin B1 [PMID 27153756]; crocidolite asbestos [PMID 17331233]; disodium selenite [PMID 18175754].
OR1Q1 is in a complex with RORA.